PDLIM7 (PDZ and LIM domain 7 (enigma))
Signalling relations curated in SPIKE. Organism: Homo sapiens.

- Interacts with: GRB2 (Y2H) [PMID 17145710]; PAK5 (IP) [PMID 16189514, 16713569]; BSG (IP) [PMID 16189514, 16713569]; PRKCA (IP) [PMID 16713569]; PRKCB (IP) [PMID 16713569]; PRKCZ (IP) [PMID 16713569]; TRADD (IP) [PMID 19379743]; ZMYND11 [PMID 19379743]; WWP2 (IP) [PMID 16189514, 16713569]; PRKD2 (IP) [PMID 15231748, 16713569]; PSMF1 (IP) [PMID 16189514, 16713569]; EGFL7 (Y2H) [PMID 17446270]; CCDC185 (Y2H) [PMID 16189514]; UBQLN4 (IP) [PMID 16713569]; SPP1 (IP) [PMID 16189514, 16713569]; PCBP1 (IP) [PMID 16713569]; TPM2 (IP) [PMID 16713569]; GFAP (IP) [PMID 16189514, 16713569]; UBE2I (IP) [PMID 16189514, 16713569]; ZNF165 (IP) [PMID 16189514, 16713569]; GEM (IP) [PMID 16189514, 16713569]; RABAC1 [PMID 16917502]